Organism: Oenococcus oeni (strain ATCC BAA-331 / PSU-1)

Member: Beta-ketoacyl-[acyl-carrier-protein] synthase III, gene fabH (OEOE_1593), UniProt Q04DM7, EC 2.3.1.180
  malonyl-[ACP] + acetyl-CoA + H(+) = 3-oxobutanoyl-[ACP] + CO2 + CoA [RHEA:12080]
  Location: Cytoplasm
  Function: Catalyzes the condensation reaction of fatty acid synthesis by the addition to an acyl acceptor of two carbons from malonyl-ACP. Catalyzes the first condensation reaction which initiates fatty acid synthesis and may therefore play a role in governing the total rate of fatty acid production. Possesses both acetoacetyl-ACP synthase and acetyl transacylase activities. Its substrate specificity determines the biosynthesis of branched-chain and/or straight-chain of fatty acids.
  Evidence for the pathway: by sequence model

Pathway: fatty acid biosynthesis (lipid metabolism) in Oenococcus oeni (strain ATCC BAA-331 / PSU-1).
